ligand
Organism: Homo sapiens
Source: Kirouac2010, mainclass

Members (178):
ADAM11, ADIPOQ, AGRP, ANGPTL1, ANGPTL2, ANGPTL3, ANGPTL4, ANGPTL5, ANGPTL6, ANP32B, AREG, ASRGL1, BDNF, BMP1, BMP10, BMP15, BMP2, BMP3, BMP4, BMP5, BMP6, BMP7, BMP8A, BMP8B, BTC, CCL1, CCL11, CCL13, CCL14, CCL15, CCL16, CCL17, CCL19, CCL2, CCL20, CCL21, CCL22, CCL23, CCL24, CCL25, CCL26, CCL27, CCL28, CCL3, CCL4, CCL5, CCL7, CCL8, CD70, CRIPTO
CSF2, CSF3, CTF1, CX3CL1, CXCL1, CXCL10, CXCL11, CXCL12, CXCL13, CXCL16, CXCL2, CXCL3, CXCL5, CXCL6, CXCL8, CXCL9, DHH, DLL1, EDN1, EDN2, EDN3, EGF, EPO, FASLG, FGF1, FGF10, FGF11, FGF12, FGF13, FGF14, FGF17, FGF18, FGF19, FGF2, FGF4, FGF6, FGF7, FGF8, FGF9, FLT3LG, GDNF, HCRT, IGF1, IHH, IL10, IL11, IL13, IL15, IL16, IL17A
IL17B, IL17C, IL18, IL19, IL1A, IL1B, IL2, IL3, IL4, IL5, IL6, IL7, IL9, INHA, INHBA, INHBB, JAG1, JAG2, KIT, KITLG, LEP, LIF, LTA, MIF, MST1, NAT10, NGF, NOTCH1, NOTCH2, NOTCH3, NOTCH4, NTF3, NTF4, OSM, PDGFA, PDGFB, PDLIM3, PLAU, PPBP, SHH, TAC1, TGFA, TGFB1, TGFB2, TGFB3, THPO, TNF, TNFSF10, TNFSF11, TNFSF13
TNFSF13B, TNFSF14, TNFSF15, TNFSF18, TNFSF4, TNFSF8, TSLP, VCAM1, VEGFA, VEGFB, VEGFC, WNT1, WNT10A, WNT11, WNT16, WNT2, WNT3, WNT4, WNT5A, WNT5B, WNT6, WNT7A, WNT8A, WNT8B, WNT9A, WNT9B, XCL1, XCL2